Reaction: 6-sulfo-alpha-D-quinovose (MNXM1372425) + a 1,2-diglyceride (MNXM96050) = a 1,2-diacyl-3-(6-sulfo-alpha-D-quinovosyl)-sn-glycerol (MNXM727052) + H2O (WATER)
Mass and charge balanced.

The same reaction in each source database:
- MetaCyc: a 1,2-diacyl-3-(6-sulfo-alpha-D-quinovosyl)-sn-glycerol + H2O => 6-sulfo-alpha-D-quinovose + a 1,2-diglyceride

Names: sulfoquinovosidase
EC numbers: 3.2.1.199 (sulfoquinovosidase)
Source identifiers: MetaCyc RXN-17700
MetaNetX MNXR121097
